A lipid-related gene of Homo sapiens (LIPID MAPS Proteome Database).

EC Number: 2.4.1.228
Summary: The protein encoded by this gene catalyzes the transfer of galactose to lactosylceramide to form globotriaosylceramide, which has been identified as the P(k) antigen of the P blood group system. The encoded protein, which is a type II membrane protein found in the Golgi, is also required for the synthesis of the bacterial verotoxins receptor. [provided by RefSeq, Jul 2008]
Catalytic Activity: UDP-alpha-D-galactose + beta-D-galactosyl- (1->4)-D-glucosyl-(1<->1)-ceramide = UDP + alpha-D-galactosyl- (1->4)-beta-D-galactosyl-(1->4)-D-glucosyl-(1<->1)-ceramide.
Function: Necessary for the biosynthesis of the Pk antigen of blood histogroup P. Catalyzes the transfer of galactose to lactosylceramide and galactosylceramide. Necessary for the synthesis of the receptor for bacterial verotoxins.
Pathway: Protein modification; protein glycosylation.
Similarity: Belongs to the glycosyltransferase 32 family.
Subcellular Location: Golgi apparatus membrane ; Single-pass type II membrane protein .
Tissue Specificity: Ubiquitous. Highly expressed in kidney, heart, spleen, liver, testis and placenta.
KEGG pathways: Glycosphingolipid biosynthesis - globo series; Metabolic pathways
GO function: galactosyltransferase activity (IDA); lactosylceramide 4-alpha-galactosyltransferase activity (IEA); toxic substance binding (IEA)
GO process: globoside biosynthetic process (IEA); glycosphingolipid biosynthetic process (NAS); plasma membrane organization (IDA); protein glycosylation (IEA)
GO component: extracellular vesicular exosome (IDA); integral component of Golgi membrane (NAS); membrane (IDA)
Domains: Alpha 1,4-glycosyltransferase domain; Glycosyltransferase, DXD sugar-binding motif; Nucleotide-diphospho-sugar transferases

Together, these records describe A4GALT, alpha 1,4-galactosyltransferase (Homo sapiens).